MNXR193935: reaction in the MetaNetX namespace

Reaction: a 3-oxotetradecanoyl-[RedL polyketide synthase] + glycine = a RedL polyketide synthase + CO2 + 4-Keto-2-undecylpyrroline + H2O
Mass and charge balanced.
Compounds:
- a 3-oxotetradecanoyl-[RedL polyketide synthase] (MNXM1134173; metacycM:CPD1A0-6185), C28H49N3O10PS*2, charge -1, SMILES [*]N[C@@H](COP(=O)([O-])OCC(C)(C)[C@@H](O)C(=O)NCCC(=O)NCCSC(=O)CC(=O)CCCCCCCCCCC)C([*])=O
- glycine (MNXM29; chebi:57305), C2H5NO2, charge 0, SMILES [NH3+]CC(=O)[O-]
- a RedL polyketide synthase (MNXM1134743; metacycM:RedL-PKS), C14H25N3O8PS*2, charge -1, SMILES [*]N[C@@H](COP(=O)([O-])OCC(C)(C)[C@@H](O)C(=O)NCCC(=O)NCCS)C([*])=O
- CO2 (MNXM13; chebi:16526), CO2, charge 0, SMILES O=C=O
- 4-Keto-2-undecylpyrroline (MNXM814655; chebi:176929), C15H27NO, charge 0, SMILES CCCCCCCCCCCC1=CC(=O)CN1
- H2O (WATER; mnx:WATER), H2O, charge 0, SMILES [H]O[H]

The same reaction in each source database:
- MetaCyc RXN1A0-6097: a 3-oxotetradecanoyl-[RedL polyketide synthase] + glycine => 5-undecyl-1,2-dihydropyrrol-3-one + CO2 + a RedL polyketide synthase + H2O
